Cyclase atC (gene ATC, UniProt Q0CJ60, HMDBP14453); also called Terreic acid biosynthesis cluster protein C

Organism: Aspergillus terreus NIH2624
EC: 1.1.99.-
Specific function: Cyclase; part of the gene cluster that mediates the biosynthesis of terreic acid, a quinone epoxide inhibitor of Bruton's tyrosine kinase (PubMed:24534845, PubMed:25265334). The first step of the pathway is the synthesis of 6-methylsalicylic acid (6-MSA) by the 6-methylsalicylic acid synthase atX (PubMed:9003280, PubMed:9438344, PubMed:25265334). In the biosynthesis of 6-MSA, atX utilizes one acetyl-CoA and three malonyl-CoAs as its substrates and catalyzes a series of programmed reactions including Claisen condensation, dehydration, reduction, and cyclization to yield 6-MSA (PubMed:9003280, PubMed:9438344, PubMed:25265334). The 6-methylsalicylic acid decarboxylase atA then catalyzes the decarboxylative hydroxylation of 6-MSA to 3-methylcatechol (PubMed:25265334). The next step is the conversion of 3-methylcatechol to terremutin via several oxidation steps involving the cytochrome P450 monooxygenase atE and probably also the cytochrome P450 monooxygenase atG (PubMed:25265334). Lastly, atC is required for the oxidation of terremutin to terreic acid (PubMed:25265334). No function could be assigned to atD yet, although it is involved in the biosynthesis of terreic acid (PubMed:25265334).
Domains: GMC_oxred_C (PF05199), GMC_oxred_N (PF00732)

Associated metabolites
Terreic acid

Gene Ontology
Molecular function: lyase activity; flavin adenine dinucleotide binding; oxidoreductase activity, acting on CH-OH group of donors

References
PMID 9003280, PMID 9438344, PMID 10051623, PMID 24534845, PMID 25265334, PMID 23686727